L-dopa degradation II (bacterial)

Organisms with evidence: Homo sapiens, Papaver somniferum, Enterococcus faecalis EnGen0310 = MMH594, Eggerthella lenta
Source: MetaCyc
The source copy stores no step order; order and directions below are inferred from shared metabolites.

Identifier: PWY-8110
Pathway class: L-dopa-Degradation
Expected taxonomic range: Bacteria

Reactions in order:
1. H+ + L-dopa => dopamine + CO2 (EC 4.1.1.28; RXN66-221)
   enzyme: dopa decarboxylase, gene not recorded; cofactors: pyridoxal 5'-phosphate
   enzyme: dopa decarboxylase, gene not recorded
   enzyme: dopa decarboxylase [Homo sapiens], encoded by DDC (P20711); cofactors: pyridoxal 5'-phosphate
   enzyme: dopa decarboxylase [Papaver somniferum], encoded by TYDC1, TYDC2
   enzyme: dopa decarboxylase [Enterococcus faecalis EnGen0310 = MMH594], encoded by tyrDC (EFMMH594_12992)
2. dopamine + a reduced unknown electron carrier => 3-tyramine + an oxidized unknown electron carrier + H2O (EC 1.1.99.M7; RXN-21082)
   enzyme: dopamine dehydroxylase [Eggerthella lenta], encoded by dadH (C1859_04790)

Genes (5): DDC, TYDC1, TYDC2, tyrDC, dadH
